Curated chemical-gene interactions, Comparative Toxicogenomics Database
Organism: Perca fluviatilis

The compound results in decreased activity of protein:
- ACHE (PMID 11246494)

Compound: Dichlorvos (MeSH D004006)
